Pectin degradation in Aspergillus niger (strain ATCC MYA-4892 / CBS 513.88 / FGSC A1513)

Class: Glycan metabolism

Sub-pathway: 2-dehydro-3-deoxy-D-gluconate from pectin
Step 1 of 5: Probable pectinesterase A, gene pmeA, UniProt A2QK82, EC 3.1.1.11
  [(1->4)-alpha-D-galacturonosyl methyl ester](n) + n H2O = [(1->4)-alpha-D-galacturonosyl](n) + n methanol + n H(+) [RHEA:22380]
  Location: Secreted
  Function: Involved in maceration and soft-rotting of plant tissue.
